ModelSEED biochemistry: compounds

N-delta-(phosphonoacetyl)-L-ornithine (cpd27593): formula C7H14N2O6P, charge -1, mass 254.0; SMILES [NH3+]C(CCCNC(=O)CP(=O)([O-])O)C(=O)[O-]; InChIKey FCIHAQFHXJOLIF-UHFFFAOYSA-M; MetaCyc N-DELTA-PHOSPHONOACETYL-L-ORNITHINE
2-(formyl-hydroxy-amino)acetic acid (cpd27594): formula C3H4NO4, charge -1, mass 119.0; SMILES O=CN(O)CC(=O)[O-]; InChIKey URJHVPKUWOUENU-UHFFFAOYSA-M; synonyms N-formyl-N-hydroxy-aminoacetate; N-formyl-N-hydroxyglycine; MetaCyc N-FORMYL-N-HYDROXY-AMINOACETATE
N-Glycans (cpd27596): formula C12H19N3O7R3, charge 1; SMILES *[NH2+][C@@H](CC(=O)N[C@@H]1O[C@H](CO)[C@@H](O*)[C@H](O)[C@H]1NC(C)=O)C(*)=O; synonyms an N-linked glycoprotein; MetaCyc N-Glycans; reaction: UDP-galactose + N-Glycans <=> UDP + Galactose-beta-13-N-glycans (rxn21106)
N-Hydroxy-Arylamines (cpd27597): formula C6H2NOR5, charge 0; SMILES *c1c(*)c(*)c(NO)c(*)c1*; synonyms N-hydroxyarylamine; an N-hydroxy-arylamine; an N-hydroxyarylamine; MetaCyc N-Hydroxy-Arylamines; reaction: Acetyl-CoA + N-Hydroxy-Arylamines <=> CoA + N-Acetoxy-Arylamines (rxn17451)
N-methyl-N-carbamoyl-D-alanine (cpd27598): formula C5H9N2O3, charge -1, mass 146.0; SMILES CC(C(=O)[O-])N(C)C(N)=O; InChIKey PSXXKGJXVFZKFB-UHFFFAOYSA-M; synonyms methyl-carbamoyl-D-alanine; MetaCyc N-METHYL-N-CARBAMOYL-D-ALANINE
Methylhydroxylamine (cpd27599): formula CH5NO, charge 0, mass 47.0; SMILES CNO; InChIKey CPQCSJYYDADLCZ-UHFFFAOYSA-N; synonyms N-methylhydroxylamine; MetaCyc N-METHYLHYDROXYLAMINE
N-Malonyl-L-Cysteine-S-Conjugate (cpd27600): formula C6H6NO5RS, charge -2; SMILES *SC[C@H](NC(=O)CC(=O)[O-])C(=O)[O-]; synonyms an N-malonyl-L-cysteine-S-conjugate; MetaCyc N-Malonyl-L-Cysteine-S-Conjugate; reaction: Malonyl-CoA + S-Substituted-L-Cysteines <=> CoA + H+ + N-Malonyl-L-Cysteine-S-Conjugate (rxn22978)
N-Methyl-L-Amino-Acids (cpd27601): formula C3H6NO2R, charge 0; SMILES *[C@H]([NH2+]C)C(=O)[O-]; synonyms an N-methyl L-amino acid; MetaCyc N-Methyl-L-Amino-Acids; reaction: H2O + O2 + N-Methyl-L-Amino-Acids <=> H2O2 + Formaldehyde + L-Amino-Acids (rxn20236)
N-prenylagmatine (cpd27602): formula C10H24N4, charge 2, mass 198.0; SMILES CC(C)=CC[NH+]=C(N)NCCCC[NH3+]; InChIKey VACJHYSOFQSYAC-UHFFFAOYSA-P; MetaCyc N-PRENYLAGMATINE
N-(quinolin-8-yl)methanesulfonamide (cpd27603): formula C10H9N2O2S, charge -1, mass 222.0; SMILES CS(=O)(=O)[N-]c1cccc2cccnc12; InChIKey AGIBKJXABOWWIT-UHFFFAOYSA-N; MetaCyc N-QUINOLIN-8-YLMETHANESULFONAMI
N-sulfoheparitin (cpd27604): formula C12H15NO20R2S3, charge -4; SMILES *O[C@H]1O[C@H](COS(=O)(=O)[O-])[C@@H](O[C@@H]2O[C@@H](C(=O)[O-])[C@@H](O*)[C@H](O)[C@H]2OS(=O)(=O)[O-])[C@H](O)[C@H]1NS(=O)(=O)[O-]; MetaCyc N-SULFOHEPARITIN
N-acetyl-D-glucosamine (cpd27608): formula C8H15NO6, charge 0; SMILES CC(=O)N[C@H]1C(O)O[C@H](CO)[C@@H](O)[C@@H]1O; InChIKey OVRNDRQMDRJTHS-RTRLPJTCSA-N; synonyms 2-Acetamido-2-deoxy-D-glucose; 2-acetamido-2-deoxy-D-glucopyranose; 2-acetamido-2-deoxy-D-glucose; N-acetylglucosamine; GlcNAc; N-Acetylchitosamine; WURCS=2.0/1,1,0/[a2122h-1x_1-5_2*NCC/3=O]/1/; KEGG C00140; MetaCyc N-acetyl-D-glucosamine; ChEBI 506227; BiGG acgam; obsolete
N-acetyl-D-glucosamine-asparagine (cpd27609): MetaCyc N-acetyl-D-glucosamine-asparagine; reaction: H2O + a-glycopeptide-D-mannosyl-Nsup4sup-N-ace <=> CPD-14375 + N-acetyl-D-glucosamine-asparagine (rxn18008)
N-acetyl-D-hexosamines (cpd27610): formula C8H15NO6, charge 0, mass 221.0; SMILES CC(=O)NC1C(O)O[C@H](CO)C(O)C1O; InChIKey OVRNDRQMDRJTHS-BKJPEWSUSA-N; synonyms an N-acetyl-D-hexosamine; MetaCyc N-acetyl-D-hexosamines; reaction: ATP + N-acetyl-D-hexosamines <=> ADP + H+ + N-acetyl-a-D-hexosamine-1-phosphates (rxn25488)
N-acetyl-a-D-hexosamine-1-phosphates (cpd27612): formula C8H14NO9P, charge -2, mass 301.0; SMILES CC(=O)NC1C(O)C(O)[C@@H](CO)O[C@@H]1OP(=O)([O-])[O-]; InChIKey FZLJPEPAYPUMMR-YVKWHVBHSA-L; synonyms an N-acetyl-alpha-D-hexosamine 1-phosphate; MetaCyc N-acetyl-a-D-hexosamine-1-phosphates; reaction: ATP + N-acetyl-D-hexosamines <=> ADP + H+ + N-acetyl-a-D-hexosamine-1-phosphates (rxn25488)
N-formyl-L-methionyl-tRNAfmet (cpd27614): formula C34H43N12O23P3RS, charge -3; SMILES *OP(=O)([O-])OC[C@H]1O[C@@H](n2ccc(N)nc2=O)[C@H](O)[C@@H]1OP(=O)([O-])OC[C@H]1O[C@@H](n2ccc(N)nc2=O)[C@H](O)[C@@H]1OP(=O)([O-])OC[C@H]1O[C@@H](n2cnc3c(N)ncnc32)[C@H](OC(=O)[C@H](CCSC)NC=O)[C@@H]1O; synonyms N-formyl-L-methionyl-tRNA(fMet); an N-formyl-L-methionyl-[initiator tRNAmet]; MetaCyc N-formyl-L-methionyl-tRNAfmet; reaction: 10-Formyltetrahydrofolate + L-methionyl-tRNAfmet <=> H+ + Tetrahydrofolate + N-formyl-L-methionyl-tRNAfmet (rxn20195)
N1-MeAdenine57-MeAdenine58-tRNAs (cpd27622): formula C22H28N10O16P3R2, charge -1; SMILES *OP(=O)([O-])OC[C@H]1O[C@@H](n2cnc3c(=[NH2+])n(C)cnc32)[C@H](O)[C@@H]1OP(=O)([O-])OC[C@H]1O[C@@H](n2cnc3c(=[NH2+])n(C)cnc32)[C@H](O)[C@@H]1OP(=O)([O-])O*; synonyms N1-methyladenine57/N1-methyladenine58 in tRNA; MetaCyc N1-MeAdenine57-MeAdenine58-tRNAs; reaction: 2 S-Adenosyl-L-methionine + Adenine57-Adenine58-tRNAs <=> 2 S-Adenosyl-homocysteine + N1-MeAdenine57-MeAdenine58-tRNAs (rxn22931)
N1-methylguanine2535-in-23S-rRNA (cpd27623): formula C11H13N5O11P2R2, charge -2; SMILES *OP(=O)([O-])OC[C@H]1O[C@@H](n2cnc3c(=O)n(C)c(N)nc32)[C@H](O)[C@@H]1OP(=O)([O-])O*; synonyms an N1-methylguanine2535 in 23S rRNA; MetaCyc N1-methylguanine2535-in-23S-rRNA; reaction: S-Adenosyl-L-methionine + Guanine2535-in-23S-rRNA <=> S-Adenosyl-homocysteine + H+ + N1-methylguanine2535-in-23S-rRNA (rxn22635)
N2-Methyladenine-containing-rRNAs (cpd27624): formula C11H13N5O10P2R2, charge -2; SMILES *OP(=O)([O-])OC[C@H]1O[C@@H](n2cnc3c(N)nc(C)nc32)[C@H](O)[C@@H]1OP(=O)([O-])O*; synonyms a 2-methyladenine in rRNA; MetaCyc N2-Methyladenine-containing-rRNAs; reaction: S-Adenosyl-L-methionine + rRNA-Holder <=> S-Adenosyl-homocysteine + N2-Methyladenine-containing-rRNAs (rxn26309)
N3-Acetal-deoxystreptamine-antib (cpd27625): formula C8H15N2O4R2, charge 1; SMILES *OC1[C@@H](O)C(O*)[C@@H](NC(C)=O)C[C@H]1[NH3+]; synonyms an N3-acetyl-2-deoxystreptamine antibiotic; MetaCyc N3-Acetal-deoxystreptamine-antib; reaction: Acetyl-CoA + Deoxystreptamine-Antib <=> CoA + H+ + N3-Acetal-deoxystreptamine-antib (rxn19163)
N5-ACYL-L-ORNITHINE (cpd27631): formula C6H11N2O3R, charge 0; SMILES *C(=O)NCCC[C@H]([NH3+])C(=O)[O-]; synonyms an N5-acyl-L-ornithine; MetaCyc N5-ACYL-L-ORNITHINE; reaction: H2O + N5-ACYL-L-ORNITHINE-ESTER <=> H+ + Alcohols + N5-ACYL-L-ORNITHINE (rxn19741)
N5-ACYL-L-ORNITHINE-ESTER (cpd27632): formula C6H11N2O3R2, charge 1; SMILES *OC(=O)[C@@H]([NH3+])CCCNC(*)=O; synonyms an N5-acyl-L-ornithine-ester; MetaCyc N5-ACYL-L-ORNITHINE-ESTER; reaction: H2O + N5-ACYL-L-ORNITHINE-ESTER <=> H+ + Alcohols + N5-ACYL-L-ORNITHINE (rxn19741)
N5-Formyl-THF-Glu (cpd27633): formula C20H21N7O6R, charge -1; SMILES *C(=O)CC[C@H](NC(=O)c1ccc(NC[C@H]2CNc3nc(N)[nH]c(=O)c3N2C=O)cc1)C(=O)[O-]; MetaCyc N5-Formyl-THF-Glu
NAD-P-OR-NOP (cpd27638): formula C21H25N7O14P2R, charge -1; SMILES *O[C@@H]1[C@H](O)[C@@H](COP(=O)([O-])OP(=O)([O-])OC[C@H]2O[C@@H]([n+]3cccc(C(N)=O)c3)[C@H](O)[C@@H]2O)O[C@H]1n1cnc2c(N)ncnc21; synonyms NAD(P)+; beta-NAD(P)+; MetaCyc NAD-P-OR-NOP; takes part in 442 reactions
NAD stem group (cpd27639): formula C15H21N5O13P2, charge 0, mass 541.304; MetaCyc NAD-STEM-GROUP
NADH-P-OR-NOP (cpd27640): formula C21H26N7O14P2R, charge -2; SMILES *O[C@@H]1[C@H](O)[C@@H](COP(=O)([O-])OP(=O)([O-])OC[C@H]2O[C@@H](N3C=CCC(C(N)=O)=C3)[C@H](O)[C@@H]2O)O[C@H]1n1cnc2c(N)ncnc21; synonyms beta-NAD(P)H; MetaCyc NADH-P-OR-NOP; takes part in 439 reactions
4-nitro-5-aminoimidazole ribonucleotide (cpd27641): formula C7H9N4O9P, charge -2, mass 326.0; SMILES Nc1c([N+](=O)[O-])ncn1[C@@H]1O[C@H](OP(=O)([O-])[O-])[C@@H](O)[C@H]1O; InChIKey LXAVGGKBOLEOJT-QEOZKPFWSA-L; synonyms NAIR; MetaCyc NAIR
NAc-glucosaminyl-b-D-mannosyl-R (cpd27643): formula C17H28N2O12R3, charge 1; SMILES *[NH2+][C@H](C(*)=O)C(*)O[C@@H]1O[C@H](CO)[C@@H](O[C@H]2O[C@H](CO)[C@@H](O)[C@H](O)[C@H]2NC(C)=O)[C@H](O)[C@@H]1O; synonyms 4-(N-acetyl-beta-D-glucosaminyl)-beta-D-mannosyl-R; 4-(N-acetyl-beta-D-glucosaminyl)-beta-D-mannosyl-[glycoprotein]; N-acetyl-beta-D-glucosaminyl-(1->4)-beta-D-mannosyl-[protein]; MetaCyc NAc-glucosaminyl-b-D-mannosyl-R; reaction: UDP-N-acetylglucosamine + b-D-mannosyl-R <=> UDP + H+ + NAc-glucosaminyl-b-D-mannosyl-R (rxn17524)
NAcMur-4Peptide-NAcGlc-Undecaprenols (cpd27644): formula C91H147N7O25P2R, charge -3; SMILES *C([NH3+])CCC[C@H](NC(=O)CC[C@@H](NC(=O)[C@H](C)NC(=O)[C@@H](C)O[C@@H]1[C@@H](NC(C)=O)[C@@H](OP(=O)([O-])OP(=O)([O-])OC/C=C(/C)CC/C=C(/C)CC/C=C(/C)CC/C=C(/C)CC/C=C(/C)CC/C=C(/C)CC/C=C(/C)CC/C=C(/C)CC/C=C(\C)CC/C=C(\C)CCC=C(C)C)O[C@H](CO)[C@H]1O[C@@H]1O[C@H](CO)[C@@H](O)[C@H](O)[C@H]1NC(C)=O)C(=O)[O-])C(=O)N[C@H](C)C(=O)[O-]; synonyms a GlcNAc-(1->4)-MurNAc-tetrapeptide-diphosphoundecaprenol; a beta-D-GlcNAc-(1->4)-N-acetylmuramoyl-(tetrapeptide)-PP-Und; an Und-PP-[beta-D-GlcNAc-(1->4)]-N-acetylmuramyl-(tetrapeptide); MetaCyc NAcMur-4Peptide-NAcGlc-Undecaprenols; reaction: H2O + NAcMur-Peptide-NAcGlc-Undecaprenols <=> D-Alanine + NAcMur-4Peptide-NAcGlc-Undecaprenols (rxn18060)
NbS2 (cpd27646): formula NbS2, charge 0; SMILES [S]=[Nb]=[S]; InChIKey VRSMQRZDMZDXAU-UHFFFAOYSA-N; synonyms niobium disulphide; niobium(IV) sulphide; MetaCyc NBS2
ammonium sulfate (cpd27654): formula H8N2O4S, charge 0, mass 132.134; SMILES O=S(=O)([O-])[O-].[NH4+].[NH4+]; InChIKey BFNBIHQBYMNNAN-UHFFFAOYSA-N; MetaCyc NH42SO4
nitrogen dioxide (cpd27655): formula NO2, charge 1, mass 46.0; SMILES O=[N+]=O; InChIKey OMBRFUXPXNIUCZ-UHFFFAOYSA-N; synonyms nitrogen oxide; MetaCyc NITROGEN-OXIDE
NN-dimethyl-terminal-YPK (cpd27660): MetaCyc NN-dimethyl-terminal-YPK; reaction: S-Adenosyl-L-methionine + NN-dimethyl-terminal-YPK <=> S-Adenosyl-homocysteine + NNN-trimethyl-terminal-YPK (rxn23231)
NNN-trimethyl-terminal-YPK (cpd27662): synonyms an N terminal dimethyl-YPK-[protein]; MetaCyc NNN-trimethyl-terminal-YPK; reaction: S-Adenosyl-L-methionine + NN-dimethyl-terminal-YPK <=> S-Adenosyl-homocysteine + NNN-trimethyl-terminal-YPK (rxn23231)
nt-pentose-ring (cpd27665): formula C5H10O4, charge 0, mass 134.132; MetaCyc NUKED-PENTOSE-RING
Nitroalkanes (cpd27671): formula NO2R, charge 0; SMILES *[N+](=O)[O-]; synonyms a nitroalkane; MetaCyc Nitroalkanes; reaction: H2O + O2 + Nitroalkanes <=> H2O2 + H+ + Nitrite + Aldehydes-Or-Ketones (rxn21341)
Non-Glucur-Glucuronoside-Acceptors (cpd27678): formula R, charge 0; SMILES *; synonyms a non-glucuronated glucosyluronate acceptor; MetaCyc Non-Glucur-Glucuronoside-Acceptors; reaction: UDPglucuronate + Non-Glucur-Glucuronoside-Acceptors <=> UDP + Glucuronosylated-Glucuronoside-Acceptors (rxn27411)
Non-Glutamylated-Glutamyl-Acceptors (cpd27679): formula H3NR, charge 1; SMILES *[NH3+]; synonyms a non-glutamylated glutamyl acceptor; MetaCyc Non-Glutamylated-Glutamyl-Acceptors; reaction: Agaritine + Non-Glutamylated-Glutamyl-Acceptors <=> H+ + 4-Hydroxymethylphenylhydrazine + Gamma-Glutamylated-Glutamyl-acceptors (rxn19079)
Nonmethylated-Ribosomal-Protein-L11s (cpd27682): synonyms a non-methylated ribosomal protein L11; MetaCyc Nonmethylated-Ribosomal-Protein-L11s; reaction: S-Adenosyl-L-methionine + Nonmethylated-Ribosomal-Protein-L11s <=> S-Adenosyl-homocysteine + Methylated-Ribosomal-Protein-L11s (rxn26344)
Nucleobases-in-DNA (cpd27684): formula R, charge 0; SMILES *; MetaCyc Nucleobases-in-DNA; reaction: O2 + 2-Oxoglutarate + Methylated-DNA-Bases <=> CO2 + Succinate + Formaldehyde + H+ + Nucleobases-in-DNA (rxn22814)
O-D-glucosyl-5-hydroxyl-L-lysine-procollagen (cpd27691): MetaCyc O-D-GLUCOSYL-5-HYDROXYL-L-LYSINE-PROCOLL
o-formaminoacetophenone (cpd27693): formula C9H9NO2, charge 0, mass 163.0; SMILES CC(=O)c1ccccc1NC=O; InChIKey WAEJUYSDAMMJMI-UHFFFAOYSA-N; MetaCyc O-FORMAMINOACETOPHENONE
O-acylpseudotropines (cpd27697): formula C9H15NO2R, charge 1; SMILES *C(=O)O[C@@H]1C[C@H]2CC[C@@H](C1)[NH+]2C; synonyms an O-acylpseudotropine; MetaCyc O-acylpseudotropines; reaction: Pseudotropine + ACYL-COA <=> CoA + O-acylpseudotropines (rxn25487)